Cell signaling between rNSCs and hMSCs in coculture
Human Stem/Progenitor Cells from Bone Marrow Enhance Glial Differentiation of Rat Neural Stem Cells: A Role for Transforming Growth Factor β and Notch Signaling. Andrew P. Robinson, et al. Stem Cells Dev. 2011 Feb;20(2):289-300. PMC3128772, FIG. 6

Schematic of cell signaling between rNSCs and hMSCs in coculture. Data obtained from multiple assays indicate activation of the classical Notch signaling pathway in both the hMSCs and rNSCs. Notch signaling is thought to be unidirectional; therefore, the data suggest that Notch signaling is directed from hMSCs to rNSCs in some sub-populations of the cocultures and from rNSCs to hMSCs in other sub-populations.

Candidate Homo sapiens genes, from OCR of the figure and alias matching: JAG1, TGFB1, NOTCH3, HEY1, GFAP
